Relations of Homo sapiens skatole in Comparative Toxicogenomics Database, through Pathway Commons

skatole is used to produce 3-methyleneindolenine [PMID 10383923].